MIBiG BGC0002227: AKML B, AKML D, AKML A, AKML C

Organism: Aspergillus luchuensis IFO 4308 (NCBI taxon 1033177)
Biosynthetic class: NRPS, Type I
Locus: DF126453.1, positions 1267994-1286654
Annotation: completeness unknown, quality questionable.

Compounds
AKML B: SMILES O[C@H](CCCCCCCC/C=C/CCC[C@H]1C)[C@H](O)[C@@H](O2)[C@H]2[C@@H](O)C/C=C/C(O1)=O; bioactivity: antibacterial, antifungal
AKML D: SMILES C[C@@H]1CCC/C=C/CCCCCCCC[C@@H](O)[C@H](O)[C@H]2O[C@H]2[C@@H](OP(=O)(O)OCCN)C/C=C/C(=O)O1; bioactivity: antibacterial, antifungal; database ids npatlas:NPA033146
AKML A: SMILES O[C@H](CCCCCCCC/C=C/CCC[C@H]1C)C/C=C/[C@@H](O)C/C=C/C(O1)=O; bioactivity: antibacterial, antifungal
AKML C: SMILES O[C@H](CCCCCCCC/C=C/CCC[C@H]1C)C/C=C/[C@@H](OP(OCCN)(O)=O)C/C=C/C(O1)=O; bioactivity: antibacterial, antifungal

Genes, in cluster order
AKAW_03689 (GAA85575.1; 2397 aa, - strand): polyketide synthase. predicted role: biosynthetic; domain order PKS_KS(Iterative-KS) - PKS_AT - PKS_DH - PKS_ER - PKS_KR - PKS_PP
AKAW_03690 (GAA85576.1; 310 aa, + strand): DltD N-terminal domain protein. predicted role: biosynthetic, additional; domains Abhydrolase_6
AKAW_03691 (GAA85577.1; 862 aa, - strand): transferase
AKAW_03692 (GAA85578.1; 573 aa, + strand): MFS transporter. predicted role: transport

References: PMID 32663020, doi:10.1021/acs.orglett.0c01975